MNXR144992: GF4GL 2

Reaction: GDP (MNXM1103285) + Coenzyme ferredoxin 420-3 (MNXM5686) + phosphate (MNXM9) = GTP (MNXM1103553) + Coenzyme ferredoxin 420-2 (oxidized) (MNXM735034) + L-glutamate (MNXM741173)
Not balanced or not checked.
Compounds:
- GDP (MNXM1103285; chebi:58189), C10H12N5O11P2, charge -3, SMILES NC1=NC2=C(N=CN2[C@@H]2O[C@H](COP(=O)([O-])OP(=O)([O-])[O-])[C@@H](O)[C@H]2O)C(=O)N1
- Coenzyme ferredoxin 420-3 (MNXM5686; biggM:f420_3)
- phosphate (MNXM9; chebi:43474), HO4P, charge -2, SMILES [H]OP(=O)([O-])[O-]
- GTP (MNXM1103553; chebi:37565), C10H12N5O14P3, charge -4, SMILES NC1=NC2=C(N=CN2[C@@H]2O[C@H](COP(=O)([O-])OP(=O)([O-])OP(=O)([O-])[O-])[C@@H](O)[C@H]2O)C(=O)N1
- Coenzyme ferredoxin 420-2 (oxidized) (MNXM735034; biggM:f420_2)
- L-glutamate (MNXM741173; chebi:29985), C5H8NO4, charge -1, SMILES [NH3+][C@@H](CCC(=O)[O-])C(=O)[O-]

The same reaction in each source database:
- BiGG GF4GL_2 (GF4GL 2): GDP C10H12N5O11P2 + H+ + Phosphate + Coenzyme ferredoxin 420-3 = L-Glutamate + GTP C10H12N5O14P3 + Coenzyme ferredoxin 420-2 (oxidized)
